A drug group

## Class
* Anti-inflammatory
* DG01504  Nonsteroidal anti-inflammatory drug (NSAID)

The drug group described above: Selective COX2 inhibitor
KEGG drug group DG01922

## Members
* Anti-inflammatory drug, coxibs
* D00567  Celecoxib (JP19/USP/INN)  <JP/US>
* D00568  Rofecoxib (JAN/USAN/INN)
* D02709  Valdecoxib (USAN/INN)
* DG00759  Parecoxib
* D03716  Parecoxib (USAN/INN)
* D03717  Parecoxib sodium (USAN)
* D03710  Etoricoxib (USAN/INN)
* D03714  Lumiracoxib (USAN/INN)
* D10656  Polmacoxib (USAN/INN)
* D01974  Tilmacoxib (JAN/USAN/INN)
* D03689  Deracoxib (USAN)
* D03712  Firocoxib (USAN/INN)
* D04863  Mavacoxib (USAN)
* D08657  Apricoxib (USAN/INN)
* D00315  Etodolac (JP19/USP/INN)  <JP/US>
* D01866  Lornoxicam (JP19/USAN/INN)  <JP>
* D00969  Meloxicam (JAN/USP/INN)  <JP/US>
* D00425  Nabumetone (JP19/USP/INN)  <JP/US>
* D01547  Zaltoprofen (JP19/INN)  <JP>
